androgen biosynthesis
Source: HumanCyc, through Pathway Commons. Organism: Homo sapiens.
Genes (7): AKR1C3, CYP17A1, HSD17B3, HSD3B1, HSD3B2, SRD5A1, SRD5A2
Small molecules (8): 17alpha-hydroxypregnenolone; 17beta-hydroxy-5alpha-androstan-3-one; acetate; androst-4-ene-3,17-dione; androst-5-ene-3,17-dione; dehydroepiandrosterone; pregnenolone; testosterone
The pairs below are inferred automatically from reactions and complexes. Any citations are for those, not for the pair itself.

Network:
AKR1C3 catalyses a step that precedes the step catalysed by SRD5A1 [PMID 2339109, 19336506, 23856005]; SRD5A2 [PMID 19336506, 23856005].
CYP17A1 catalyses a step that precedes the step catalysed by HSD3B1 [PMID 1944309, 2243100, 2770297, 9536209, 9931027, 10406467 and 15 more]; HSD3B2 [PMID 1944309, 2243100, 2770297, 7578007, 7893148, 9536209 and 7 more].
HSD17B3 catalyses a step that precedes the step catalysed by SRD5A1, SRD5A2 [PMID 1944596, 2197970, 2339109, 8075637, 8547185, 9208814 and 4 more].
HSD3B1 catalyses a step that precedes the step catalysed by AKR1C3 [PMID 2770297, 16054388, 17950253, 19010312, 19336506, 20036328 and 1 more]; HSD17B3 [PMID 2197970, 2243100, 2770297, 8075637, 8547185, 9536209 and 4 more]; HSD3B2 [PMID 1363812, 1741954, 1944309, 2243100, 2770297, 12205101 and 1 more].
HSD3B2 catalyses a step that precedes the step catalysed by AKR1C3 [PMID 2770297, 19336506]; HSD17B3 [PMID 2197970, 2243100, 2770297, 8075637, 8547185, 9536209 and 3 more]; HSD3B1 [PMID 1401999, 1673569, 1920284, 1944309, 2066113, 2082186 and 8 more].
SRD5A1 catalyses a step that precedes the step catalysed by AKR1C3 [PMID 2339109, 7382504, 7650035, 10998348, 23856005].
SRD5A2 catalyses a step that precedes the step catalysed by AKR1C3 [PMID 7382504, 7650035, 10998348, 23856005].
androst-4-ene-3,17-dione is consumed under control of AKR1C3 [PMID 17950253, 19010312, 19336506, 20036328]; HSD17B3 [PMID 2197970, 8075637, 8547185, 9536209, 12429500, 17071532 and 2 more].
pregnenolone is consumed under control of CYP17A1 [PMID 1714904, 2843762, 7893148, 8550762, 9326943, 9435441 and 14 more].
testosterone is consumed under control of SRD5A1, SRD5A2 [PMID 1944596, 2339109, 9208814, 9536209, 17986282].
dehydroepiandrosterone is consumed under control of HSD3B1 [PMID 2243100, 2770297, 9536209, 15261307, 16054388]; HSD3B2 [PMID 2243100, 2770297, 9536209, 12832414].
17alpha-hydroxypregnenolone is consumed under control of CYP17A1 [PMID 7578007, 7893148, 9536209, 9931027, 10049998, 10406467 and 8 more].
androst-5-ene-3,17-dione is consumed under control of HSD3B1 [PMID 2770297, 16054388]; HSD3B2 [PMID 2770297].
androst-4-ene-3,17-dione is used to produce testosterone [PMID 2197970, 8075637, 8099587, 8547185, 9536209, 10049998 and 1 more].
pregnenolone is used to produce 17alpha-hydroxypregnenolone [PMID 7893148, 10406467].
testosterone is used to produce 17beta-hydroxy-5alpha-androstan-3-one [PMID 1944596, 2339109, 9208814, 9536209, 17986282].
dehydroepiandrosterone is used to produce androst-5-ene-3,17-dione.
17alpha-hydroxypregnenolone is used to produce dehydroepiandrosterone [PMID 7578007, 7893148, 9536209, 9931027, 10049998, 10406467 and 1 more]; acetate [PMID 7578007, 10049998].
androst-5-ene-3,17-dione is used to produce androst-4-ene-3,17-dione.
AKR1C3 controls production of testosterone [PMID 16263811, 19010312, 19336506, 20036328].
CYP17A1 controls production of dehydroepiandrosterone [PMID 7578007, 7893148, 9536209, 9931027, 10049998, 10406467 and 8 more]; 17alpha-hydroxypregnenolone [PMID 7893148, 10406467, 16030167, 17194026, 17386955, 29100959]; acetate [PMID 7578007, 10049998, 17386955].
HSD17B3 controls production of testosterone [PMID 2197970, 8075637, 8547185, 9536209, 12429500, 17071532 and 2 more].
HSD3B1 controls production of androst-4-ene-3,17-dione [PMID 2243100, 2770297, 9536209, 16054388]; androst-5-ene-3,17-dione [PMID 2770297].
HSD3B2 controls production of androst-4-ene-3,17-dione [PMID 2243100, 2770297, 9536209, 12832414]; androst-5-ene-3,17-dione [PMID 2770297].
Each of SRD5A1, SRD5A2 controls production of 17beta-hydroxy-5alpha-androstan-3-one [PMID 1944596, 2339109, 9208814, 9536209, 17986282].